MNXR172665: chanoclavine-I dehydrogenase

Reaction: chanoclavine-I + NAD(+) = NADH + Chanoclavine-I aldehyde
Not balanced or not checked.
Compounds:
- chanoclavine-I (MNXM10913; chebi:72949), C16H21N2O, charge 1, SMILES C[NH2+][C@@H]1CC2=CNC3=C2C(=CC=C3)[C@H]1/C=C(\C)CO
- NAD(+) (MNXM8; chebi:57540), C21H26N7O14P2, charge -1, SMILES NC(=O)C1=CC=C[N+]([C@@H]2O[C@H](COP(=O)([O-])OP(=O)([O-])OC[C@H]3O[C@@H](N4C=NC5=C4N=CN=C5N)[C@H](O)[C@@H]3O)[C@@H](O)[C@H]2O)=C1
- NADH (MNXM10; chebi:57945), C21H27N7O14P2, charge -2, SMILES NC(=O)C1=CN([C@@H]2O[C@H](COP(=O)([O-])OP(=O)([O-])OC[C@H]3O[C@@H](N4C=NC5=C4N=CN=C5N)[C@H](O)[C@@H]3O)[C@@H](O)[C@H]2O)C=CC1
- Chanoclavine-I aldehyde (MNXM1100082; sabiorkM:30785)
EC numbers: 1.1.1.332 (chanoclavine-I dehydrogenase)

The same reaction in each source database:
- SABIO-RK 14853: NAD+ + Chanoclavine-I = NADH + H+ + Chanoclavine-I aldehyde
